# Pikromycin/methymycin biosynthesis, methylmalonyl-CoA + malonyl-CoA => narbonolide/10-deoxymethynolide => pikromycin/methymycin
KEGG module M00776
Class: Pathway modules > Biosynthesis of terpenoids and polyketides > Macrolide biosynthesis

Reaction steps
1. (S)-Methylmalonyl-CoA + Malonyl-CoA => Narbonolide. 6 (S)-Methylmalonyl-CoA + Malonyl-CoA + 5 NADPH + 5 H+ <=> Narbonolide + 7 CoA + 7 CO2 + 5 NADP+ + 2 H2O (R06459, EC 2.3.1.240); catalysed by narbonolide/10-deoxymethynolide synthase (pikAI, K16000), narbonolide/10-deoxymethynolide synthase (pikAII, K16001), narbonolide/10-deoxymethynolide synthase (pikAIII, K16002), narbonolide synthase (pikAIV, K16003).
2. Narbonolide => Narbomycin. Narbonolide + dTDP-D-desosamine <=> Narbomycin + dTDP (R06461, EC 2.4.1.277); catalysed by narbonolide/10-deoxymethynolide desosaminyltransferase (desVII, K16004), narbonolide/10-deoxymethynolide desosaminyltransferase auxiliary protein (desVIII, K16005).
3. Narbomycin => Pikromycin. Narbomycin + 2 Reduced ferredoxin + 2 H+ + Oxygen <=> Pikromycin + 2 Oxidized ferredoxin + H2O (R06464, EC 1.14.15.33); catalysed by pikromycin synthase (pikC, CYP107L, K16006).
4. From the substrate of step 1: (S)-Methylmalonyl-CoA + Malonyl-CoA => 10-Deoxymethynolide. 5 (S)-Methylmalonyl-CoA + Malonyl-CoA + 5 NADPH + 5 H+ <=> 10-Deoxymethynolide + 6 CoA + 6 CO2 + 5 NADP+ + 2 H2O (R06458, EC 2.3.1.239); catalysed by narbonolide/10-deoxymethynolide synthase (pikAI, K16000), narbonolide/10-deoxymethynolide synthase (pikAII, K16001), narbonolide/10-deoxymethynolide synthase (pikAIII, K16002).
5. 10-Deoxymethynolide => 10-Deoxymethymycin. 10-Deoxymethynolide + dTDP-D-desosamine <=> 10-Deoxymethymycin + dTDP (R06460, EC 2.4.1.277); catalysed by narbonolide/10-deoxymethynolide desosaminyltransferase (desVII, K16004), narbonolide/10-deoxymethynolide desosaminyltransferase auxiliary protein (desVIII, K16005).
6. 10-Deoxymethymycin => Methymycin. 10-Deoxymethymycin + 2 Reduced ferredoxin + Oxygen + 2 H+ <=> Methymycin + 2 Oxidized ferredoxin + H2O (R06463, EC 1.14.15.33); catalysed by pikromycin synthase (pikC, CYP107L, K16006).

Required orthologs, block by block
1. complex of narbonolide/10-deoxymethynolide synthase (pikAI, K16000) + narbonolide/10-deoxymethynolide synthase (pikAII, K16001) + narbonolide/10-deoxymethynolide synthase (pikAIII, K16002) + optionally narbonolide synthase (pikAIV, K16003)
2. narbonolide/10-deoxymethynolide desosaminyltransferase (desVII, K16004)
3. narbonolide/10-deoxymethynolide desosaminyltransferase auxiliary protein (desVIII, K16005)
4. pikromycin synthase (pikC, CYP107L, K16006)

Logical definition
K16000+K16001+K16002-K16003 K16004 K16005 K16006

Pathways
Biosynthesis of 12-, 14- and 16-membered macrolides (map00522)
Metabolic pathways (map01100)
Biosynthesis of secondary metabolites (map01110)

References
Kittendorf JD and Sherman DH. The methymycin/pikromycin pathway: a model for metabolic diversity in natural product biosynthesis. Bioorg Med Chem 17:2137-46 (2009) doi:10.1016/j.bmc.2008.10.082
